CCNJ (cyclin J)
Signalling relations curated in SPIKE. Organism: Homo sapiens.

- Upstream: MYC activates (+) CCNJ by transcription regulation. MYC putative target genes [Zeller 2006, PMID 17093053]